Text mining of the figure suggests these Homo sapiens genes: CORT, IRS1, AKT2, UCP1

Caption: Schematic representation of important metabolism-related cellular signaling cascades where FKBP51 was shown to play a decisive role (see main text for further details). (A) FKBP51 interacts with HSP90 and several steroid receptors (SR), including the mineralocorticoid receptor (MR) and the glucocorticoid receptor (GR) and thereby modulates SR ligand sensitivity, translocation and function. Among the genes that are regulated by glucocorticoids (GCs) via MR/GR activation is Fkbp5, thereby forming an ultra-short feedback loop. At the same time, FKBP5 has been shown to interact with other signaling pathways, thereby affecting cellular function in a cell-type specific manner , , . (B) In fat tissue, FKBP51 was shown to affect PPARγ signaling and adipogenesis (not depicted) , . In addition, an effect of UCP1 and consequently browning of white adipose tissue (WAT) has been postulated , . (C) In muscle cells, FKBP51 interacts with AKT2 in the insulin signaling pathway, ultimately modulating cellular glucose uptake . (D) In the brain, FKBP51 was shown to regulate autophagy via interaction with Beclin1 .
Paper: Focus on FKBP51: A molecular link between stress and metabolic disorders. Alexander S. Häusl, et al. Mol Metab. 2019 Nov;29:170-181. PMC6812026, F2
Pathway figure: Important metabolism-related cellular signaling cascades where FKBP51 was shown to play a decisive role (see main text for further details)
